Type: protein
Organism: Homo sapiens

Targets:
1. [this protein] up-regulates Cell_migration (phenotype) (indirect). PMID 15480989
2. [this protein] up-regulates the activity of H3C1 (indirect). PMID 16510874
3. [this protein] up-regulates the activity of Metastasis (phenotype) (indirect). PMID 17420453
4. [this protein] up-regulates Proliferation (phenotype) (indirect). PMID 23645839, PMID 18697834
5. [this protein] up-regulates RUNX2 (indirect). PMID 19175684, PMID 22298955
6. [this protein] down-regulates CEBPA (indirect). PMID 10937998
7. [this protein] down-regulates the activity of Histone H3 (protein family) (indirect). PMID 16510874
8. [this protein] down-regulates PPARG (indirect). PMID 10937998
9. [this protein] up-regulates EP300 by binding. PMID 10775268
10. [this protein] up-regulates the activity of KLF4 by binding. PMID 24482235
11. [this protein] up-regulates the activity of LEF1 by binding. PMID 21078818, PMID 15735151, PMID 23151663
12. [this protein] up-regulates the activity of MYOD1 by binding. PMID 18316399
13. [this protein] up-regulates NOTCH1 by binding. PMID 19000719
14. [this protein] up-regulates the activity of POU5F1 by binding. PMID 21295277
15. [this protein] up-regulates the activity of SCRIB by binding. PMID 21255999
16. [this protein] up-regulates the activity of SOX2 by binding. PMID 24482235
17. [this protein] up-regulates the activity of TCF4 by binding. PMID 11713476
18. [this protein] up-regulates TCF7 by binding. PMID 15735151
19. [this protein] up-regulates the activity of TCF7L2 by binding. PMID 20492721
20. [this protein] up-regulates TRRAP by binding. PMID 16510874
21. [this protein] up-regulates the activity of α-Catenin (protein family) by binding. PMID 21255999
22. [this protein] down-regulates the activity of PPARG by binding. PMID 16847334
23. [this protein] down-regulates the activity of SOX2 by binding. PMID 24291232
24. [this protein] down-regulates the activity of YAP/TAZ (protein family) by binding. PMID 24976009
25. [this protein] increases the expression of AFF3 by transcriptional regulation (indirect). PMID 26214578
26. [this protein] up-regulates the quantity of CCN4 by transcriptional regulation. PMID 10716946
27. [this protein] increases the expression of CCND1 by transcriptional regulation. PMID 30519351, PMID 12589056, PMID 15735151
28. [this protein] increases the expression of CLDN2 by transcriptional regulation (indirect). PMID 14751232
29. [this protein] increases the expression of FOXA2 by transcriptional regulation (indirect). PMID 22945641
30. [this protein] increases the expression of MDK by transcriptional regulation. PMID 26550177
31. [this protein] increases the expression of MYC by transcriptional regulation (indirect). PMID 16510874

Regulator: CTNNB1
Identifier: P35222
Protein name: Catenin beta-1